RHEA:12593: CDP-diacylglycerol--glycerol-3-phosphate 1-phosphatidyltransferase

Enzyme classification: EC 2.7.8.5, CDP-diacylglycerol--glycerol-3-phosphate 1-phosphatidyltransferase
Equation: a CDP-1,2-diacyl-sn-glycerol + sn-glycerol 3-phosphate = a 1,2-diacyl-sn-glycero-3-phospho-(1'-sn-glycero-3'-phosphate) + CMP + H(+)
Participants:
- a CDP-1,2-diacyl-sn-glycerol [CDP-diacylglycerol(2−)]: CHEBI:58332; formula C14H17N3O15P2R2, charge -2; SMILES [1*]C(=O)OC[C@H](COP(=O)([O-])OP(=O)([O-])OC[C@H]1O[C@@H](n2ccc(N)nc2=O)[C@H](O)[C@@H]1O)OC([2*])=O
- sn-glycerol 3-phosphate [sn-glycerol 3-phosphate(2−)]: CHEBI:57597; formula C3H7O6P, charge -2; SMILES O=P([O-])([O-])OC[C@H](O)CO
- a 1,2-diacyl-sn-glycero-3-phospho-(1'-sn-glycero-3'-phosphate) [1-(3-sn-phosphatidyl)-sn-glycerol 3-phosphate(3−)]: CHEBI:60110; formula C8H11O13P2R2, charge -3; SMILES *C(=O)OC[C@H](COP(=O)([O-])OC[C@@H](O)COP(=O)([O-])[O-])OC(*)=O
- CMP [cytidine 5'-monophosphate(2−)]: CHEBI:60377; formula C9H12N3O8P, charge -2; SMILES Nc1ccn([C@@H]2O[C@H](COP(=O)([O-])[O-])[C@@H](O)[C@H]2O)c(=O)n1
- H(+) [hydron]: CHEBI:15378; formula H, charge 1; SMILES [H+]
Reaction SMILES (left to right): [1*]C(=O)OC[C@H](COP(=O)([O-])OP(=O)([O-])OC[C@H]1O[C@@H](N2C=CC(N)=NC2=O)[C@H](O)[C@@H]1O)OC([2*])=O.O=P([O-])([O-])OC[C@H](O)CO>>*C(=O)OC[C@H](COP(=O)([O-])OC[C@@H](O)COP(=O)([O-])[O-])OC(*)=O.NC1=NC(=O)N([C@@H]2O[C@H](COP(=O)([O-])[O-])[C@@H](O)[C@H]2O)C=C1.[H+]
Status: approved, chemically balanced.
Gene Ontology function: GO:0008444 CDP-diacylglycerol-glycerol-3-phosphate 3-phosphatidyltransferase activity
Cross-references: Reactome R-HSA-1482939.2; EcoCyc PHOSPHAGLYPSYN-RXN; MetaCyc PHOSPHAGLYPSYN-RXN; KEGG R01801

Enzymes curated in Swiss-Prot (63 proteins, 62 organisms):
- Arabidopsis thaliana (Mouse-ear cress): PGPS1, CDP-diacylglycerol--glycerol-3-phosphate 3-phosphatidyltransferase 1, chloroplastic/mitochondrial (O80952; experimental; PMID:11741606); PGPS2, CDP-diacylglycerol--glycerol-3-phosphate 3-phosphatidyltransferase 2 (Q9M2W3; experimental; PMID:11741606)
- Cricetulus griseus (Chinese hamster) (Cricetulus barabensis griseus): PGS1, CDP-diacylglycerol--glycerol-3-phosphate 3-phosphatidyltransferase, mitochondrial (Q9Z2Z7; experimental; PMID:11171073, PMID:9880566)
- Escherichia coli (strain K12): pgsA, CDP-diacylglycerol--glycerol-3-phosphate 3-phosphatidyltransferase (P0ABF8; experimental; PMID:3003065, PMID:8824831)
- Saccharomyces cerevisiae (strain ATCC 204508 / S288c) (Baker's yeast): PGS1, CDP-diacylglycerol--glycerol-3-phosphate 3-phosphatidyltransferase (P25578; experimental; PMID:9545322)
- Aquifex aeolicus (strain VF5): pgsA, CDP-diacylglycerol--glycerol-3-phosphate 3-phosphatidyltransferase (O67908)
- Bacillus subtilis (strain 168): pgsA, CDP-diacylglycerol--glycerol-3-phosphate 3-phosphatidyltransferase (P46322)
- Blochmanniella floridana: pgsA, CDP-diacylglycerol--glycerol-3-phosphate 3-phosphatidyltransferase (Q7VR12; by sequence model)
- Blochmanniella pennsylvanica (strain BPEN): pgsA, CDP-diacylglycerol--glycerol-3-phosphate 3-phosphatidyltransferase (Q492P7; by sequence model)
- Bos taurus (Bovine): PGS1, CDP-diacylglycerol--glycerol-3-phosphate 3-phosphatidyltransferase, mitochondrial (Q2KJ28; by similarity)
- Cereibacter sphaeroides (strain ATCC 17023 / DSM 158 / JCM 6121 / CCUG 31486 / LMG 2827 / NBRC 12203 / NCIMB 8253 / ATH 2.4.1.) (Rhodobacter sphaeroides): pgsA, CDP-diacylglycerol--glycerol-3-phosphate 3-phosphatidyltransferase (Q3IYX7)
- Dictyostelium discoideum (Social amoeba): pgs1, Probable CDP-diacylglycerol--glycerol-3-phosphate 3-phosphatidyltransferase (Q7KWX2)
- Escherichia coli (strain UTI89 / UPEC): pgsA, CDP-diacylglycerol--glycerol-3-phosphate 3-phosphatidyltransferase (Q1RAM8; by sequence model)
- Escherichia coli O157:H7: pgsA, CDP-diacylglycerol--glycerol-3-phosphate 3-phosphatidyltransferase (P0ABG0; by sequence model)
- Escherichia coli O1:K1 / APEC: pgsA, CDP-diacylglycerol--glycerol-3-phosphate 3-phosphatidyltransferase (A1AC64; by sequence model)
- Escherichia coli O6:H1 (strain CFT073 / ATCC 700928 / UPEC): pgsA, CDP-diacylglycerol--glycerol-3-phosphate 3-phosphatidyltransferase (P0ABF9; by sequence model)
- Escherichia coli O6:K15:H31 (strain 536 / UPEC): pgsA, CDP-diacylglycerol--glycerol-3-phosphate 3-phosphatidyltransferase (Q0TGS6; by sequence model)
- Gallus gallus (Chicken): PGS1, CDP-diacylglycerol--glycerol-3-phosphate 3-phosphatidyltransferase, mitochondrial (Q5ZHN9; by similarity)
- Haemophilus influenzae (strain ATCC 51907 / DSM 11121 / KW20 / Rd): pgsA, CDP-diacylglycerol--glycerol-3-phosphate 3-phosphatidyltransferase (P44528)
- Homo sapiens (Human): PGS1, CDP-diacylglycerol--glycerol-3-phosphate 3-phosphatidyltransferase, mitochondrial (Q32NB8; by similarity)
- Mus musculus (Mouse): Pgs1, CDP-diacylglycerol--glycerol-3-phosphate 3-phosphatidyltransferase, mitochondrial (Q8BHF7; by similarity)
- Mycobacterium tuberculosis (strain ATCC 25618 / H37Rv): pgsA3, Probable phosphatidylglycerophosphate synthase (P9WPG3; curator inference; PMID:10889206)
- Mycobacterium tuberculosis (strain CDC 1551 / Oshkosh): pgsA-2, Probable phosphatidylglycerophosphate synthase (P9WPG2; by similarity)
- Mycoplasmoides genitalium (strain ATCC 33530 / DSM 19775 / NCTC 10195 / G37) (Mycoplasma genitalium): pgsA, CDP-diacylglycerol--glycerol-3-phosphate 3-phosphatidyltransferase (P47360)
- Mycoplasmoides pneumoniae (strain ATCC 29342 / M129 / Subtype 1) (Mycoplasma pneumoniae): pgsA, CDP-diacylglycerol--glycerol-3-phosphate 3-phosphatidyltransferase (P75520)
- Oryza sativa subsp. japonica (Rice): Os01g0789100, CDP-diacylglycerol--glycerol-3-phosphate 3-phosphatidyltransferase 1, chloroplastic (Q5N9A1)
- Pectobacterium atrosepticum (strain SCRI 1043 / ATCC BAA-672) (Erwinia carotovora subsp. atroseptica): pgsA, CDP-diacylglycerol--glycerol-3-phosphate 3-phosphatidyltransferase (Q6D364; by sequence model)
- Photorhabdus laumondii subsp. laumondii (strain DSM 15139 / CIP 105565 / TT01) (Photorhabdus luminescens subsp. laumondii): pgsA, CDP-diacylglycerol--glycerol-3-phosphate 3-phosphatidyltransferase (Q7N5C8; by sequence model)
- Pongo abelii (Sumatran orangutan) (Pongo pygmaeus abelii): PGS1, CDP-diacylglycerol--glycerol-3-phosphate 3-phosphatidyltransferase, mitochondrial (Q5R8K7; by similarity)
- Pseudomonas fluorescens: pgsA, CDP-diacylglycerol--glycerol-3-phosphate 3-phosphatidyltransferase (P45419)
- Rickettsia bellii (strain RML369-C): pgsA, CDP-diacylglycerol--glycerol-3-phosphate 3-phosphatidyltransferase (Q1RKM3)
- Rickettsia conorii (strain ATCC VR-613 / Malish 7): pgsA, CDP-diacylglycerol--glycerol-3-phosphate 3-phosphatidyltransferase (Q92JJ2)
- Rickettsia felis (strain ATCC VR-1525 / URRWXCal2) (Rickettsia azadi): pgsA, CDP-diacylglycerol--glycerol-3-phosphate 3-phosphatidyltransferase (Q4UN77)
- Rickettsia prowazekii (strain Madrid E): pgsA, CDP-diacylglycerol--glycerol-3-phosphate 3-phosphatidyltransferase (Q9ZE96)
- Rickettsia typhi (strain ATCC VR-144 / Wilmington): pgsA, CDP-diacylglycerol--glycerol-3-phosphate 3-phosphatidyltransferase (Q68XS5)
- Saccharomyces pastorianus (Lager yeast) (Saccharomyces cerevisiae x Saccharomyces eubayanus): PGS1, CDP-diacylglycerol--glycerol-3-phosphate 3-phosphatidyltransferase (P79001)
- Salmonella choleraesuis (strain SC-B67): pgsA, CDP-diacylglycerol--glycerol-3-phosphate 3-phosphatidyltransferase (Q57N57; by sequence model)
- Salmonella paratyphi A (strain ATCC 9150 / SARB42): pgsA, CDP-diacylglycerol--glycerol-3-phosphate 3-phosphatidyltransferase (Q5PI18; by sequence model)
- Salmonella typhi: pgsA, CDP-diacylglycerol--glycerol-3-phosphate 3-phosphatidyltransferase (Q8XFD0; by sequence model)
- Salmonella typhimurium (strain LT2 / SGSC1412 / ATCC 700720): pgsA, CDP-diacylglycerol--glycerol-3-phosphate 3-phosphatidyltransferase (Q7CQB9; by sequence model)
- Schizosaccharomyces pombe (strain 972 / ATCC 24843) (Fission yeast): pgs1, CDP-diacylglycerol--glycerol-3-phosphate 3-phosphatidyltransferase (Q9HDW1)
- Shigella boydii serotype 4 (strain Sb227): pgsA, CDP-diacylglycerol--glycerol-3-phosphate 3-phosphatidyltransferase (Q322L9; by sequence model)
- Shigella dysenteriae serotype 1 (strain Sd197): pgsA, CDP-diacylglycerol--glycerol-3-phosphate 3-phosphatidyltransferase (Q32HD9; by sequence model)
- Shigella flexneri: pgsA, CDP-diacylglycerol--glycerol-3-phosphate 3-phosphatidyltransferase (Q83R47; by sequence model)
- Shigella flexneri serotype 5b (strain 8401): pgsA, CDP-diacylglycerol--glycerol-3-phosphate 3-phosphatidyltransferase (Q0T3L5; by sequence model)
- Shigella sonnei (strain Ss046): pgsA, CDP-diacylglycerol--glycerol-3-phosphate 3-phosphatidyltransferase (Q3Z2T6; by sequence model)
- Sodalis glossinidius (strain morsitans): pgsA, CDP-diacylglycerol--glycerol-3-phosphate 3-phosphatidyltransferase (Q2NTS8; by sequence model)
- Staphylococcus aureus (strain COL): pgsA, CDP-diacylglycerol--glycerol-3-phosphate 3-phosphatidyltransferase (Q5HGE8)
- Staphylococcus aureus (strain MRSA252): pgsA, CDP-diacylglycerol--glycerol-3-phosphate 3-phosphatidyltransferase (Q6GHF2)
- Staphylococcus aureus (strain MSSA476): pgsA, CDP-diacylglycerol--glycerol-3-phosphate 3-phosphatidyltransferase (Q6G9T0)
- Staphylococcus aureus (strain MW2): pgsA, CDP-diacylglycerol--glycerol-3-phosphate 3-phosphatidyltransferase (P63757)
- Staphylococcus aureus (strain Mu50 / ATCC 700699): pgsA, CDP-diacylglycerol--glycerol-3-phosphate 3-phosphatidyltransferase (P63755)
- Staphylococcus aureus (strain N315): pgsA, CDP-diacylglycerol--glycerol-3-phosphate 3-phosphatidyltransferase (P63756)
- Staphylococcus epidermidis (strain ATCC 12228 / FDA PCI 1200): pgsA, CDP-diacylglycerol--glycerol-3-phosphate 3-phosphatidyltransferase (Q8CPF7)
- Staphylococcus epidermidis (strain ATCC 35984 / DSM 28319 / BCRC 17069 / CCUG 31568 / BM 3577 / RP62A): pgsA, CDP-diacylglycerol--glycerol-3-phosphate 3-phosphatidyltransferase (Q5HPQ8)
- Treponema pallidum (strain DSM 117211 / Nichols): pgsA, CDP-diacylglycerol--glycerol-3-phosphate 3-phosphatidyltransferase (O66076)
- Wigglesworthia glossinidia brevipalpis: pgsA, CDP-diacylglycerol--glycerol-3-phosphate 3-phosphatidyltransferase (Q8D2N9; by sequence model)
- Yersinia enterocolitica serotype O:8 / biotype 1B (strain NCTC 13174 / 8081): pgsA, CDP-diacylglycerol--glycerol-3-phosphate 3-phosphatidyltransferase (A1JLU9; by sequence model)
- Yersinia pestis: pgsA, CDP-diacylglycerol--glycerol-3-phosphate 3-phosphatidyltransferase (Q8ZF51; by sequence model)
- Yersinia pestis (strain Pestoides F): pgsA, CDP-diacylglycerol--glycerol-3-phosphate 3-phosphatidyltransferase (A4TK40; by sequence model)
- Yersinia pestis bv. Antiqua (strain Antiqua): pgsA, CDP-diacylglycerol--glycerol-3-phosphate 3-phosphatidyltransferase (Q1C8L0; by sequence model)
- Yersinia pestis bv. Antiqua (strain Nepal516): pgsA, CDP-diacylglycerol--glycerol-3-phosphate 3-phosphatidyltransferase (Q1CHE5; by sequence model)
- Yersinia pseudotuberculosis serotype I (strain IP32953): pgsA, CDP-diacylglycerol--glycerol-3-phosphate 3-phosphatidyltransferase (Q66BN4; by sequence model)

Literature: PMID:7074121
